Organism: Ralstonia pickettii 12J
Source: RegPrecise 3
Regulator type: Transcription factor
Size: 6 genes in 2 operons
Method: comparative genomics reconstruction; positions are relative to the first gene's start codon

Regulated operons:
- gabT-gabD. Site: AGTGGTTC-(15)-ATTGGGTC-(10)-GAGCCAAT at -102 (score 12.5). Genes: gabT (Rpic_3721): Gamma-aminobutyrate:alpha-ketoglutarate aminotransferase (EC 2.6.1.19); gabD (Rpic_3722): Succinate-semialdehyde dehydrogenase [NADP+] (EC 1.2.1.16).
- gbtA-gbtD-gbtB-gbtC. Site: AATGGCTC-(15)-ATTGGGTC-(8)-AGAACAAT at -210 (score 12.5). Genes: gbtA (Rpic_1467): Predicted gamma-aminobutyrate ABC transporter, ATP-binding component; gbtD (Rpic_1468): Predicted gamma-aminobutyrate ABC transporter, periplasmic binding protein; gbtB (Rpic_1469): Predicted gamma-aminobutyrate ABC transporter, permease component; gbtC (Rpic_1470): Predicted gamma-aminobutyrate ABC transporter, permease component.

Regulon: GabR regulon
Biological process: Gamma-aminobutyrate utilization
Effector: Gamma-aminobutyric acid
Regulator family: GntR/MocR
Regulator locus tag: Rpic_3720
Regulog: GabR - Ralstonia
